MNXR197854: galactitol:NAD+ 2-oxidoreductase

Reaction: NADH + D-tagatopyranose + H(+) = galactitol + NAD(+)
Mass and charge balanced.
Compounds:
- NADH (MNXM10; chebi:57945), C21H27N7O14P2, charge -2, SMILES NC(=O)C1=CN([C@@H]2O[C@H](COP(=O)([O-])OP(=O)([O-])OC[C@H]3O[C@@H](N4C=NC5=C4N=CN=C5N)[C@H](O)[C@@H]3O)[C@@H](O)[C@H]2O)C=CC1
- D-tagatopyranose (MNXM1364099; chebi:4249), C6H12O6, charge 0, SMILES OCC1(O)OC[C@@H](O)[C@H](O)[C@@H]1O
- H(+) (MNXM1; mnx:PROTON), H, charge 1, SMILES [H+]
- galactitol (MNXM1233; chebi:16813), C6H14O6, charge 0, SMILES OC[C@@H](O)[C@H](O)[C@H](O)[C@@H](O)CO
- NAD(+) (MNXM8; chebi:57540), C21H26N7O14P2, charge -1, SMILES NC(=O)C1=CC=C[N+]([C@@H]2O[C@H](COP(=O)([O-])OP(=O)([O-])OC[C@H]3O[C@@H](N4C=NC5=C4N=CN=C5N)[C@H](O)[C@@H]3O)[C@@H](O)[C@H]2O)=C1
EC numbers: 1.1.1.16 (galactitol 2-dehydrogenase)

The same reaction in each source database:
- KEGG R02928 (galactitol:NAD+ 2-oxidoreductase): Galactitol + NAD+ <=> D-Tagatose + NADH + H+
- ModelSEED rxn02095 (Galactitol:NAD+ 2-oxidoreductase; R02928; dulcitol dehydrogenase; galactitol 2-dehydrogenase; galactitol:NAD+ 2-oxidoreductase): NAD + Dulcose = NADH + H+ + D-Tagatose
